OptFlux repository model iBif452: Polyketide sugar unit biosynthesis
Organism: an organism that the file does not name
7 reactions and 8 genes.

1. UDPgalactopyranose mutase, EC 5.4.99.9
   UDPgalactose_C15H24N2O17P2 -> UDP-D-galacto-1,4-furanose_C15H22N2O17P2  (cytosol)
   Genes: BIFADO_00360

2. glucose-1-phosphate thymidylyltransferase, EC 2.7.7.24
   H+ + D-Glucose 1-phosphate_C6H13O9P + dTTP_C10H17N2O14P3 -> Diphosphate_H4O7P2 + dTDPglucose_C16H26N2O16P2  (cytosol)
   Genes: BIFADO_01851 and BIFADO_01860

3. dTDPglucose 4,6-dehydratase, EC 4.2.1.46
   dTDPglucose_C16H26N2O16P2 -> H2O_H2O + dTDP-4-dehydro-6-deoxy-D-glucose_C16H22N2O15P2  (cytosol)
   Genes: BIFADO_01743 and BIFADO_01862

4. dTDP-4-dehydrorhamnose 3,5-epimerase, EC 5.1.3.13
   dTDP-4-dehydro-6-deoxy-D-glucose_C16H22N2O15P2 -> dTDP-4-dehydro-6-deoxy-L-mannose_C16H24N2O15P2  (cytosol)
   Genes: BIFADO_01861

5. dTDP-4-dehydrorhamnose reductase, EC 1.1.1.133
   H+ + NADPH_C21H30N7O17P3 + dTDP-4-dehydro-6-deoxy-L-mannose_C16H24N2O15P2 -> NADP+_C21H28N7O17P3 + dTDP-L-rhamnose_C16H26N2O15P2  (cytosol)
   Genes: BIFADO_01861

6. CPS synthase complex,  LPL specific
   4 H2O_H2O + UDPglucose_C15H24N2O17P2 + UDPgalactose_C15H24N2O17P2 + 2 dTDP-L-rhamnose_C16H26N2O15P2 <-> 5 H+ + UMP_C9H13N2O9P + UDP_C9H14N2O12P2 + 2 dTDP_C10H16N2O11P2 + capsular polysaccharide linkage unit, LPL specific_C30H59O32P1  (cytosol)
   Genes: BIFADO_01845

7. Inositol-3-phosphate synthase
   D-Glucose 6-phosphate_C6H13O9P -> 1D-myo-inositol 3-phosphate_C6H11O9P  (cytosol)
   Genes: BIFADO_00359